fructose 5-dehydrogenase
EC 1.1.5.14
Class: Oxidoreductases > Acting on the CH-OH group of donors > With a quinone or similar compound as acceptor
Systematic name: D-fructose:ubiquinone 5-oxidoreductase
Also called: fructose 5-dehydrogenase (acceptor); D-fructose dehydrogenase; D-fructose:(acceptor) 5-oxidoreductase

## Reaction
* D-fructose + a ubiquinone = 5-dehydro-D-fructose + a ubiquinol

## Reactions in KEGG
* D-Fructose + Ubiquinone <=> 5-Dehydro-D-fructose + Ubiquinol (R00873)

## Substrates
* D-fructose; ubiquinone

## Products
* 5-dehydro-D-fructose; ubiquinol

## Comment
* The enzyme, characterized from the bacterium Gluconobacter japonicus, is a heterotrimer composed of an FAD-containing large subunit, a small subunit, and a heme c-containing subunit, which is responsible for anchoring the complex to the cytoplasmic membrane and for transferring the electrons to ubiquinone.

## Orthologs
* fructose 5-dehydrogenase large subunit (fdhL, K23273)
* fructose 5-dehydrogenase small subunit (fdhS, K23274)

## History
* EC 1.1.5.14 created 1972 as EC 1.1.99.11, transferred 2021 to EC 1.1.5.14

## References
* Yamada Y et al. Enzymatic studies on the oxidation of sugar and sugar alcohol. I. Purification and properties of particle-bound fructose dehydrogenase. J Biochem (Tokyo) 61:636-46 (1967) PMID:6059959
* Ameyama et al. D-Fructose dehydrogenase from Gluconobacter industrius, membrane-bound. Methods Enzymol 89:154-159 (1982)
* Nakashima K et al. Determination of seminal fructose using D-fructose dehydrogenase. Clin Chim Acta 151:307-10 (1985) PMID:4053391
* Kawai S et al. Heterologous overexpression and characterization of a flavoprotein-cytochrome c complex fructose dehydrogenase of Gluconobacter japonicus NBRC3260. Appl Environ Microbiol 79:1654-60 (2013) PMID:23275508
